# xylan degradation locus of Gramella flava (PUL0329)

Experimentally studied polysaccharide utilization locus (dbCAN-PUL).
Substrate: xylan
Direction: degradation
Organism: Gramella flava
Genome: CP016359.1, 398120-434831
Loci: GRFL_0317-GRFL_0341
Evidence: microarray, gas chromatography and mass spectrometry
PMID: 28261179
CAZyme families: CE15,CE20|CE20,GH10,GH115,GH3,GH43_1,GH43_10|CBM91,GH43_12|CBM91,GH67
Paper: Characterization of Potential Polysaccharide Utilization Systems in the Marine Bacteroidetes Gramella Flava JLT2011 Using a Multi-Omics Approach. 28261179, Front Microbiol. 2017 Feb 14;8:220. doi: 10.3389/fmicb.2017.00220. eCollection 2017.

Members of phylum Bacteroidetes are distributed across diverse marine niches and Flavobacteria is often the predominant bacterial class decomposing algae-derived polysaccharides. Here, we report the complete genome of Gramella flava JLT2011 (Flavobacteria) isolated from surface water of the southeastern Pacific. A remarkable genomic feature is that the number of glycoside hydrolase (GH) genes in the genome of G. flava JLT2011 is more than 2-fold higher than that of other Gramella species. The functional profiles of the GHs suggest extensive variation in Gramella species. Growth experiments revealed that G. flava JLT2011 has the ability to utilize a wide range of polysaccharides for growth such as xylan and homogalacturonan in pectin. Nearly half of all GH genes were located on the multi-gene polysaccharide utilization loci (PUL) or PUL-like systems in G. flava JLT2011. This species was also found to harbor the two xylan PULs and a pectin PUL, respectively. Gene expression data indicated that more GHs and sugar-specific outer-membrane susC-susD systems were found in the presence of xylan than in the presence of pectin, suggesting a different strategy for heteropolymeric xylan and homoglacturonan utilization. Multi-omics data (transcriptomics, proteomics, and metabolomics) indicated that xylan PULs and pectin PUL are respectively involved in the catabolism of their corresponding polysaccharides. This work presents a comparison of polysaccharide decomposition within a genus and expands current knowledge on the diversity and function of PULs in marine Bacteroidetes, thereby deepening our understanding of their ecological role in polysaccharide remineralization in the marine system.

Genes in order:

GRFL_0317, 1-1551 (-): CAZyme, GH43_10 + CBM91
GRFL_0318, 1562-3307 (-): CAZyme, GH43_12 + CBM91
GRFL_0319, 3319-4431 (-): Aldose 1-epimerase
GRFL_0320, 4759-6705 (-): CAZyme, CE20 + CE20
GRFL_0321, 6702-7877 (-): CAZyme, GH43_1
GRFL_0322, 8109-11234 (+): transporter, TC 1.B.14.6.1
GRFL_0323, 11244-13169 (+): TonB-dependent receptor
GRFL_0324, 13309-15111 (+): Nodulation protein nolO
GRFL_0325, 15111-15260 (+): hypothetical protein
GRFL_0326, 15241-15453 (-): hypothetical protein
GRFL_0327, 15452-15619 (+): hypothetical protein
GRFL_0328, 15622-17265 (-): hypothetical protein
GRFL_0329, 17427-17558 (-): hypothetical protein
GRFL_0330, 17744-18823 (+): transcription factor, LacI,DBD-SUPERFAMILY + 0036955
GRFL_0331, 18963-20366 (-): Uronate isomerase
GRFL_0332, 20376-22583 (-): CAZyme, GH3
GRFL_0333, 22707-24938 (+): CAZyme, GH67
GRFL_0334, 24944-25687 (+): 3-oxoacyl-[acyl-carrier protein] reductase
GRFL_0335, 25698-26858 (+): Mannonate dehydratase
GRFL_0336, 26871-28019 (+): CAZyme, GH10
GRFL_0337, 28000-30843 (+): CAZyme, GH115
GRFL_0338, 30860-32179 (-): CAZyme, CE15
GRFL_0339, 32271-33587 (-): Xylose isomerase
GRFL_0340, 33596-35086 (-): Xylulose kinase
GRFL_0341, 35093-36712 (-): transporter, TC 2.A.21.3.19